Predicted human protein complexes, hu.MAP 2.0, confidence level 2 of 5 (1 is the highest)

Complex 01241: PCDHB10, PCDHB16, PCDHB6
Complex 01257: TNKS1BP1, CNOT11, CNOT6L, CNOT10, CNOT2, CNOT7, CNOT9, CNOT6, CNOT8, CNOT1, CNOT3
Complex 01265: SNX2, SNX5
Complex 01268: PPP1R21, CRYZL1
Complex 01269: SLC25A32, NEDD8-MDP1
Complex 01271: SNRPN, SNRPF, SNRPGP15
Complex 01273: USH1G, USH1C
Complex 01277: PRPF40A, RBM25
Complex 01278: HEY1, HEY2
Complex 01280: STRADB, CAB39L, CAB39
Complex 01302: HNRNPA2B1, HNRNPA3
Complex 01306: MED25, MED23, MED24
Complex 01308: RAB33B, RAB3B, RAB3A
Complex 01310: YEATS4, RUVBL1, RUVBL2, INO80D, INO80C, INO80B, ZNHIT1, DMAP1, VPS72, ACTR5, DPCD
Complex 01318: MRTO4, RRP15, NIP7, NOP2
Complex 01323: SEPTIN5, SEPTIN8
Complex 01335: PLEKHO2, TACC3
Complex 01338: POP1, KRR1
Complex 01342: DOCK5, ZHX2
Complex 01348: CTDSPL2, PDIK1L, STK35
Complex 01357: CFAP184, MIS18A, OIP5
Complex 01370: XRCC5, PRKDC
Complex 01375: AKR1B15, AKR1B10, LDHB
Complex 01382: LRRC39, SUGT1
Complex 01386: IFNA6, IFNA2, IFNA5
Complex 01391: SH3D19, SH3YL1
Complex 01396: SPECIALin_UniProt_but_no_gene, SRSF11, LUC7L3, RBM39, U2AF2
Complex 01411: IMPDH2, IMPDH1, ANKRD9
Complex 01415: ASB9, CKM, CKB
Complex 01422: TMPRSS6, F11
Complex 01429: EPHA10, EPHA7
Complex 01435: FAHD1, GMPR2
Complex 01438: CDH11, CDH8
Complex 01442: ATG2B, LDB1, LHX6
Complex 01444: CSH2, GH1
Complex 01448: ATP11A, NPDC1
Complex 01455: LDHAL6A, ALDH7A1, PGM5, PPIF, ESD
Complex 01456: TCF7L2, IKZF5, CHD8
Complex 01458: MAML1, RBPJ
Complex 01466: GLUL, TCHP